MNXR173174: N-ribosylnicotinamide ribohydrolase

Reaction: beta-nicotinamide D-riboside + H2O = H(+) + nicotinamide + beta-D-ribofuranose
Mass and charge balanced.
Compounds:
- beta-nicotinamide D-riboside (MNXM1101283; chebi:15927), C11H15N2O5, charge 1, SMILES NC(=O)C1=C[N+]([C@@H]2O[C@H](CO)[C@@H](O)[C@H]2O)=CC=C1
- H2O (WATER; mnx:WATER), H2O, charge 0, SMILES [H]O[H]
- H(+) (MNXM1; mnx:PROTON), H, charge 1, SMILES [H+]
- nicotinamide (MNXM216; chebi:17154), C6H6N2O, charge 0, SMILES NC(=O)C1=CC=CN=C1
- beta-D-ribofuranose (MNXM3548; chebi:47002), C5H10O5, charge 0, SMILES OC[C@H]1O[C@@H](O)[C@H](O)[C@@H]1O
EC numbers: 3.2.2.-; 3.2.2.1 (purine nucleosidase)

The same reaction in each source database:
- ModelSEED rxn15165 (N-ribosylnicotinamide ribohydrolase; R01273; nicotinamide-beta-riboside hydrolase): H2O + N-Ribosylnicotinamide = H+ + Nicotinamide + beta-D-Ribofuranose
